Reaction: 2-Phosphoglycerate <-> Glycerate 3-phosphate (SABIO-RK)

Amycolatopsis methanolica: phosphoglycerate mutase (2,3-diphosphoglycerate-dependent) (EC 5.4.2.11), A0A076MNR5. Source: Enzymes of glucose and methanol metabolism in the actinomycete Amycolatopsis methanolica (PMID 7961441).
  Glycerate 3-phosphate => 2-Phosphoglycerate; activated by 2,3-Bisphospho-D-glycerate; rate law Michaelis-Menten; 37 °C; Km(Glycerate 3-phosphate) 0.00066 ± 6.7e-05 M, concentration(Glycerate 3-phosphate) 0 to 0.0025 M, concentration(2,3-Bisphospho-D-glycerate) 0.0002 M
  Glycerate 3-phosphate => 2-Phosphoglycerate; activated by 2,3-Bisphospho-D-glycerate; rate law Activation; 37 °C; concentration(Glycerate 3-phosphate) 0.0025 M, Activation constant(2,3-Bisphospho-D-glycerate) 2.09e-05 ± 2.9e-06 M, concentration(2,3-Bisphospho-D-glycerate) 0 to 0.000325 M
Entamoeba histolytica: phosphoglycerate mutase (2,3-diphosphoglycerate-independent) (EC 5.4.2.12).
  2-Phosphoglycerate => Glycerate 3-phosphate; rate law Michaelis-Menten; recombinant; pH 7, 37 °C; concentration(2-Phosphoglycerate) 2e-05 to 0.001 M, kcat/Km(2-Phosphoglycerate) 2.1e-07 M^-1 s^-1, Vmax 0.0002167 mol s^-1 g^-1, kcat 14 s^-1, Km(2-Phosphoglycerate) 6.6e-05 M
  Glycerate 3-phosphate => 2-Phosphoglycerate; rate law Michaelis-Menten; recombinant; pH 7, 37 °C; Km(Glycerate 3-phosphate) 0.0005 ± 0.00026 M, kcat 45 s^-1, kcat/Km(Glycerate 3-phosphate) 9e-08 M^-1 s^-1, Vmax 0.0007 mol s^-1 g^-1, concentration(Glycerate 3-phosphate) 4e-05 to 0.01 M
Entamoeba histolytica: phosphoglycerate mutase (2,3-diphosphoglycerate-independent) (EC 5.4.2.12). Source: Glycolysis in Entamoeba histolytica (PMID 15794763).
  2-Phosphoglycerate => Glycerate 3-phosphate; rate law Michaelis-Menten; recombinant; pH 6, 37 °C; kcat/Km(2-Phosphoglycerate) 6e-08 M^-1 s^-1, Vmax 0.0001 mol s^-1 g^-1, concentration(2-Phosphoglycerate) 2e-05 to 0.001 M, Km(2-Phosphoglycerate) 0.000106 M, kcat 6.4 s^-1
  Glycerate 3-phosphate => 2-Phosphoglycerate; rate law Michaelis-Menten; recombinant; pH 6, 37 °C; Km(Glycerate 3-phosphate) 0.00083 ± 0.0004 M, concentration(Glycerate 3-phosphate) 4e-05 to 0.01 M, Vmax 0.0008833 ± 5e-05 mol s^-1 g^-1, kcat 57 s^-1, kcat/Km(Glycerate 3-phosphate) 7e-08 M^-1 s^-1
Equus caballus: phosphoglycerate mutase (2,3-diphosphoglycerate-dependent) (EC 5.4.2.11).
  2-Phosphoglycerate => Glycerate 3-phosphate; rate law Michaelis-Menten; recombinant; pH 7.5, 25 °C; kcat 1.7 s^-1, concentration(2-Phosphoglycerate) 0.001 M
Gallus gallus: phosphoglycerate mutase (2,3-diphosphoglycerate-dependent) (EC 5.4.2.11).
  Glycerate 3-phosphate => 2-Phosphoglycerate; rate law Michaelis-Menten; recombinant; pH 7.5, 25 °C; kcat 1333 s^-1
  2-Phosphoglycerate => Glycerate 3-phosphate; rate law Michaelis-Menten; recombinant; pH 5.5, 25 °C; kcat 325 s^-1, concentration(2-Phosphoglycerate) 0.004 M
  2-Phosphoglycerate => Glycerate 3-phosphate; rate law Michaelis-Menten; recombinant; pH 5.5, 4 °C; concentration(2-Phosphoglycerate) 0.004 M, kcat 165 s^-1
  2-Phosphoglycerate => Glycerate 3-phosphate; rate law Michaelis-Menten; recombinant; pH 7.5, 25 °C; concentration(2-Phosphoglycerate) 0.001 M, kcat 1197 s^-1
  2-Phosphoglycerate => Glycerate 3-phosphate; rate law Michaelis-Menten; recombinant; pH 7.5, 4 °C; concentration(2-Phosphoglycerate) 0.001 M, kcat 510 s^-1
Gallus gallus: phosphoglycerate mutase (2,3-diphosphoglycerate-dependent) (EC 5.4.2.11), PGAM1 (Q5ZLN1). Source: Phosphoglycerate mutase. Kinetics and effects of salts on the mutase and bisphosphoglycerate phosphatase activities of the enzyme from chicken breast muscle (PMID 213437).
  2-Phosphoglycerate => Glycerate 3-phosphate; tissue breast muscle; activated by 2,3-Bisphosphoglycerate; inhibited by 2-Phosphoglycolate, Phosphate; rate law Ping Pong Bi Bi with competitive substrate inhibition; pH 7.5, 25 °C; Km(2-Phosphoglycerate) 1.4e-05 M, Km(2,3-Bisphosphoglycerate) 6.9e-08 M, kcat/Km(2,3-Bisphosphoglycerate) 1.73e+10 M^-1 s^-1, concentration(2-Phosphoglycerate) 2e-06 to 5e-06 M, concentration(2,3-Bisphosphoglycerate) 1e-08 to 1e-06 M, Ki(2-Phosphoglycolate) 0.00015 M, Ki(Phosphate) 0.0035 M, Ki(2-Phosphoglycolate) 0.0014 M, Ki(2-Phosphoglycerate) 3.9e-06 M, Keq 12.7, Ki(Phosphate) 0.0035 M, kcat 1197 s^-1
  Glycerate 3-phosphate => 2-Phosphoglycerate; tissue breast muscle; activated by 2,3-Bisphosphoglycerate; pH 7.5, 25 °C; kcat 1333 s^-1, Km(Glycerate 3-phosphate) 0.00025 M, Km(Glycerate 3-phosphate) 0.000168 M
  2-Phosphoglycerate => Glycerate 3-phosphate; tissue breast muscle; activated by 2,3-Bisphosphoglycerate; inhibited by KCl; rate law Competitive inhibition; pH 7.5, 25 °C; Ki(KCl) 0.06 M, concentration(KCl) 0 to 0.1 M, concentration(2,3-Bisphosphoglycerate) 2e-06 M
Homo sapiens: phosphoglycerate mutase (2,3-diphosphoglycerate-dependent) (EC 5.4.2.11), PGAM1 (P18669). Source: Characterization of the first described mutation of human red blood cell phosphoglycerate mutase (PMID 15949708).
  Glycerate 3-phosphate => 2-Phosphoglycerate; tissue erythrocyte; cofactor 2,3-Bisphosphoglycerate; pH 7.1, 30 °C; concentration(Glycerate 3-phosphate) 2e-05 to 0.002 M, concentration(2,3-Bisphosphoglycerate) 5e-07 M, Km(Glycerate 3-phosphate) 0.0001 M
  Glycerate 3-phosphate => 2-Phosphoglycerate; tissue erythrocyte; cofactor 2,3-Bisphosphoglycerate; pH 7.4, 30 °C; concentration(Glycerate 3-phosphate) 2e-05 to 0.002 M, concentration(2,3-Bisphosphoglycerate) 0.00025 M, Ki(Glycerate 3-phosphate) 0.0003 M, Km(Glycerate 3-phosphate) 0.0004 M
  Glycerate 3-phosphate => 2-Phosphoglycerate; tissue erythrocyte; cofactor 2,3-Bisphosphoglycerate; pH 7.1, 30 °C; Km(Glycerate 3-phosphate) 0.0001 M, concentration(Glycerate 3-phosphate) 2e-05 to 0.002 M, concentration(2,3-Bisphosphoglycerate) 5e-07 M
  Glycerate 3-phosphate => 2-Phosphoglycerate; tissue erythrocyte; cofactor 2,3-Bisphosphoglycerate; pH 7.1, 30 °C; concentration(Glycerate 3-phosphate) 2e-05 to 0.002 M, concentration(2,3-Bisphosphoglycerate) 5e-07 M, Km(Glycerate 3-phosphate) 0.0002 M
  Glycerate 3-phosphate => 2-Phosphoglycerate; tissue erythrocyte; cofactor 2,3-Bisphosphoglycerate; pH 7.1, 30 °C; concentration(2,3-Bisphosphoglycerate) 5e-07 M, concentration(Glycerate 3-phosphate) 2e-05 to 0.002 M, Km(Glycerate 3-phosphate) 0.0001 M
  Glycerate 3-phosphate => 2-Phosphoglycerate; tissue erythrocyte; cofactor 2,3-Bisphosphoglycerate; concentration(Glycerate 3-phosphate) 2e-05 to 0.002 M, concentration(Glycerate 2,3-bisphosphate) 5e-07 M, Km(Glycerate 3-phosphate) 0.0002 M
  Glycerate 3-phosphate => 2-Phosphoglycerate; tissue erythrocyte; cofactor 2,3-Bisphosphoglycerate; Km(Glycerate 3-phosphate) 0.0003 M, concentration(Glycerate 3-phosphate) 2e-05 to 0.002 M, concentration(Glycerate 2,3-bisphosphate) 5e-07 M
  Glycerate 3-phosphate => 2-Phosphoglycerate; tissue erythrocyte; cofactor 2,3-Bisphosphoglycerate; concentration(Glycerate 3-phosphate) 2e-05 to 0.002 M, Km(Glycerate 3-phosphate) 0.0003 M, concentration(Glycerate 2,3-bisphosphate) 1e-05 M
  Glycerate 3-phosphate => 2-Phosphoglycerate; tissue erythrocyte; cofactor 2,3-Bisphosphoglycerate; concentration(Glycerate 3-phosphate) 2e-05 to 0.002 M, concentration(Glycerate 2,3-bisphosphate) 1e-05 M, Km(Glycerate 3-phosphate) 0.0005 M
  Glycerate 3-phosphate => 2-Phosphoglycerate; tissue erythrocyte; cofactor 2,3-Bisphosphoglycerate; pH 7.1, 30 °C; concentration(Glycerate 3-phosphate) 2e-05 to 0.002 M, Km(Glycerate 3-phosphate) 0.0005 M, concentration(2,3-Bisphosphoglycerate) 1e-05 M
  Glycerate 3-phosphate => 2-Phosphoglycerate; tissue erythrocyte; cofactor 2,3-Bisphosphoglycerate; pH 7.1, 30 °C; concentration(2,3-Bisphosphoglycerate) 1e-05 M, Km(Glycerate 3-phosphate) 0.0005 M, concentration(Glycerate 3-phosphate) 2e-05 to 0.002 M
  Glycerate 3-phosphate => 2-Phosphoglycerate; tissue erythrocyte; cofactor 2,3-Bisphosphoglycerate; pH 7.1, 30 °C; Km(Glycerate 3-phosphate) 0.0001 M, concentration(2,3-Bisphosphoglycerate) 1e-05 M, concentration(Glycerate 3-phosphate) 2e-05 to 0.002 M
  Glycerate 3-phosphate => 2-Phosphoglycerate; tissue erythrocyte; cofactor 2,3-Bisphosphoglycerate; pH 7.1, 30 °C; concentration(Glycerate 3-phosphate) 2e-05 to 0.002 M, Km(Glycerate 3-phosphate) 0.0003 M, concentration(2,3-Bisphosphoglycerate) 1e-05 M
Rattus norvegicus: phosphoglycerate mutase (2,3-diphosphoglycerate-dependent) (EC 5.4.2.11). Source: Permeabilization of animal cells for kinetic studies of intracellular enzymes: In situ behavior of the glycolytic enzymes of erythrocytes (PMID 6450416).
  2-Phosphoglycerate => Glycerate 3-phosphate; tissue erythrocyte; pH 7.4, 37 °C; concentration(Glycerate 3-phosphate) 0.001 M, Km(Glycerate 3-phosphate) 0.0001 M, Vmax 1.167e-08 katal g^-1
  2-Phosphoglycerate => Glycerate 3-phosphate; tissue erythrocyte; pH 7.4, 37 °C; concentration(Glycerate 3-phosphate) 0.001 M, Km(Glycerate 3-phosphate) 0.0001 M, Vmax 7.233e-09 katal g^-1
Rattus norvegicus: phosphoglycerate mutase (2,3-diphosphoglycerate-dependent) (EC 5.4.2.11), Pgam2 (P16290). Source: Control of glucose utilization in working perfused rat heart (PMID 7929251).
  Glycerate 3-phosphate => 2-Phosphoglycerate; tissue heart; rate law Michaelis-Menten; pH 7.2, 38 °C; Vmax 0.01123 ± 0.001297 M s^-1, Km(Glycerate 3-phosphate) 0.000145 M
  2-Phosphoglycerate => Glycerate 3-phosphate; tissue heart; rate law Michaelis-Menten; pH 7.2, 38 °C; Vmax 0.048 ± 0.001683 M s^-1, Km(2-Phosphoglycerate) 0.000139 M
  Glycerate 3-phosphate => 2-Phosphoglycerate; tissue heart; rate law Reversible Michaelis-Menten; pH 7.2, 38 °C; Km(2-Phosphoglycerate) 0.000139 M, Vmax 0.048 ± 0.001683 M s^-1, Vmax 0.01123 ± 0.001297 M s^-1, Km(Glycerate 3-phosphate) 0.000145 M
Saccharomyces cerevisiae: phosphoglycerate mutase (2,3-diphosphoglycerate-dependent) (EC 5.4.2.11).
  Glycerate 3-phosphate => 2-Phosphoglycerate; rate law Ping Pong; recombinant; pH 7, 30 °C; concentration(2,3-Bisphosphoglycerate) 0.0002 M, kcat/Km(Glycerate 3-phosphate) 6.6e+05 M^-1 s^-1, concentration(Glycerate 3-phosphate) 0 to 0.01 M, kcat 490 s^-1, Km(Glycerate 3-phosphate) 0.00074 M
  Glycerate 3-phosphate => 2-Phosphoglycerate; rate law Ping Pong; recombinant; pH 7, 30 °C; Km(2,3-Bisphosphoglycerate) 8.1e-06 M, concentration(Glycerate 3-phosphate) 2.5e-05 to 0.0005 M, concentration(2,3-Bisphosphoglycerate) 1e-06 to 2.5e-05 M
Saccharomyces cerevisiae: phosphoglycerate mutase (2,3-diphosphoglycerate-dependent) (EC 5.4.2.11). Source: A new regulatory principle for in vivo biochemistry: pleiotropic low affinity regulation by the adenine nucleotides--illustrated for the glycolytic enzymes of Saccharomyces cerevisiae (PMID 23856461).
  Glycerate 3-phosphate => 2-Phosphoglycerate; activated by 2,3-Bisphosphoglycerate; rate law Michaelis-Menten; pH 6.8, 30 °C; concentration(2,3-Bisphosphoglycerate) 0.001 M, Vmax 0.0005183 ± 8.5e-05 mol s^-1 g^-1, concentration(Glycerate 3-phosphate) 0 to 0.01 M, Km(Glycerate 3-phosphate) 0.0051 ± 0.00091 M
  Glycerate 3-phosphate => 2-Phosphoglycerate; activated by 2,3-Bisphosphoglycerate, Mg2+, ADP; rate law Activation; pH 6.8, 30 °C; concentration(Glycerate 3-phosphate) 0 to 0.01 M, concentration(2,3-Bisphosphoglycerate) 0.001 M, concentration(ADP) 0.0001 to 0.01 M, Activation constant(ADP) 0.01 ± 0.0013 M, concentration(Mg2+) 0.0001 to 0.01 M
  Glycerate 3-phosphate => 2-Phosphoglycerate; activated by Mg2+, ADP, 2,3-Bisphosphoglycerate; rate law Activation; pH 6.8, 30 °C; concentration(ADP) 0.0001 to 0.01 M, concentration(Mg2+) 0.0001 to 0.01 M, concentration(Glycerate 3-phosphate) 0.01 M, Activation constant(ADP) 0.0078 ± 0.001 M, concentration(2,3-Bisphosphoglycerate) 0 to 0.001 M
  Glycerate 3-phosphate => 2-Phosphoglycerate; activated by 2,3-Bisphosphoglycerate; rate law Michaelis-Menten; pH 6.8, 30 °C; concentration(Glycerate 3-phosphate) 0.01 M, Km(2,3-Bisphosphoglycerate) 0.0001 ± 1.8e-05 M, Vmax 0.0005183 ± 8.5e-05 mol s^-1 g^-1, concentration(2,3-Bisphosphoglycerate) 0 to 0.001 M
Saccharomyces cerevisiae: phosphoglycerate mutase (2,3-diphosphoglycerate-dependent) (EC 5.4.2.11), GPM1 (P00950). Source: Development of a mutagenesis, expression and purification system for yeast phosphoglycerate mutase. Investigation of the role of active-site His181 (PMID 1386023).
  Glycerate 3-phosphate => 2-Phosphoglycerate; cofactor 2,3-Bisphosphoglycerate; concentration(Glycerate 2,3-bisphosphate) 2.5e-05 to 0.0002 M, concentration(3-Phosphoglycerate) 0.00025 to 0.004 M, Km(Glycerate 2,3-bisphosphate) 87 s^-1
Sus scrofa: phosphoglycerate mutase (2,3-diphosphoglycerate-dependent) (EC 5.4.2.11). Source: Purification and characterization of phosphoglycerate mutase isozymes from pig heart (PMID 6293580).
  Glycerate 3-phosphate => 2-Phosphoglycerate; tissue heart; inhibited by 2,3-Bisphosphoglycerate; rate law Competitive inhibition; pH 7.4, 30 °C; Km(Glycerate 3-phosphate) 0.0002 M, concentration(2,3-Bisphosphoglycerate) 3.3e-07 to 5e-05 M, Vmax 0.002283 mol s^-1 mol^-1, concentration(Glycerate 3-phosphate) 2e-05 to 0.005 M, specific enz. activity 1.117e-07 katal l^-1, Ki(2,3-Bisphosphoglycerate) 0.000136 M
  Glycerate 3-phosphate => 2-Phosphoglycerate; tissue heart; inhibited by 2,3-Bisphosphoglycerate; rate law Competitive inhibition; pH 7.4, 30 °C; Km(Glycerate 3-phosphate) 0.0001 M, Ki(2,3-Bisphosphoglycerate) 6.1e-05 M, specific enz. activity 1.117e-07 katal l^-1, Vmax 0.001883 mol s^-1 mol^-1, concentration(Glycerate 3-phosphate) 2e-05 to 0.005 M, concentration(2,3-Bisphosphoglycerate) 3.3e-07 to 5e-05 M
  Glycerate 3-phosphate => 2-Phosphoglycerate; tissue heart; inhibited by 2,3-Bisphosphoglycerate; rate law Competitive inhibition; pH 7.4, 30 °C; Km(Glycerate 3-phosphate) 0.0001 M, concentration(Glycerate 3-phosphate) 2e-05 to 0.005 M, Vmax 0.001767 mol s^-1 mol^-1, Ki(2,3-Bisphosphoglycerate) 6.4e-05 M, concentration(2,3-Bisphosphoglycerate) 3.3e-07 to 5e-05 M, specific enz. activity 1.117e-07 katal l^-1